RHEA:45008: N-(octadecanoyl)-sphinganine + H2O = sphinganine + octadecanoate

Left side:
- N-(octadecanoyl)-sphinganine [N-octodecanoylsphinganine]: CHEBI:67033; formula C36H73NO3, charge 0; SMILES CCCCCCCCCCCCCCCCCC(=O)N[C@@H](CO)[C@H](O)CCCCCCCCCCCCCCC
- H2O [water]: CHEBI:15377; formula H2O, charge 0; SMILES O
Right side:
- sphinganine [sphinganine(1+)]: CHEBI:57817; formula C18H40NO2, charge 1; SMILES CCCCCCCCCCCCCCC[C@@H](O)[C@@H]([NH3+])CO
- octadecanoate: CHEBI:25629; formula C18H35O2, charge -1; SMILES CCCCCCCCCCCCCCCCCC(=O)[O-]
Reaction SMILES (left to right): CCCCCCCCCCCCCCCCCC(=O)N[C@@H](CO)[C@H](O)CCCCCCCCCCCCCCC.[H]O[H]>>CCCCCCCCCCCCCCC[C@@H](O)[C@@H]([NH3+])CO.CCCCCCCCCCCCCCCCCC(=O)[O-]
Status: approved, chemically balanced.

Enzymes curated in Swiss-Prot (3 proteins, 3 organisms):
- Mus musculus (Mouse): Asah2, Neutral ceramidase (Q9JHE3; physiological direction left-to-right; experimental; PMID:10652340)
- Rattus norvegicus (Rat): Asah2, Neutral ceramidase (Q91XT9; physiological direction left-to-right; experimental; PMID:11328816)
- Homo sapiens (Human): ASAH2, Neutral ceramidase (Q9NR71; physiological direction left-to-right; by similarity)

Literature: PMID:10652340
